lauric acid
Mus musculus, Comparative Toxicogenomics Database, MeSH C030358

Lauric acid results in increased expression of protein:
- Pcna, Tjp1 (PMID 34506767)

Interactions in context:
- lauric acid inhibits the reaction [deoxynivalenol results in decreased phosphorylation of AKT1 protein] (PMID 34506767)
- lauric acid inhibits the reaction [deoxynivalenol results in increased cleavage of CASP3 protein] (PMID 34506767)
- lauric acid inhibits the reaction [deoxynivalenol results in decreased expression of CLDN1 protein] (PMID 34506767)
- lauric acid inhibits the reaction [CYP4B1 protein results in increased metabolism of 3,3'-Dichlorobenzidine] (PMID 9310344)
- lauric acid inhibits the reaction [deoxynivalenol results in decreased expression of KRT20 protein] (PMID 34506767)
- lauric acid inhibits the reaction [deoxynivalenol results in decreased expression of LGR5 protein] (PMID 34506767)
- lauric acid inhibits the reaction [deoxynivalenol results in decreased expression of LYZ protein] (PMID 34506767)
- lauric acid inhibits the reaction [deoxynivalenol results in decreased phosphorylation of MTOR protein] (PMID 34506767)
- lauric acid inhibits the reaction [deoxynivalenol results in decreased expression of MUC2 protein] (PMID 34506767)
- [NR1I2 protein affects the susceptibility to Pregnenolone Carbonitrile] which affects the abundance of lauric acid (PMID 38971454)
- lauric acid inhibits the reaction [deoxynivalenol results in decreased expression of OCLN protein] (PMID 34506767)
- lauric acid inhibits the reaction [deoxynivalenol results in decreased expression of PCNA protein] (PMID 34506767)
- lauric acid inhibits the reaction [deoxynivalenol results in decreased phosphorylation of RPS6 protein] (PMID 34506767)
- lauric acid inhibits the reaction [deoxynivalenol results in decreased phosphorylation of RPS6KB1 protein] (PMID 34506767)
- lauric acid inhibits the reaction [deoxynivalenol results in decreased expression of TJP1 protein] (PMID 34506767)
- lauric acid inhibits the reaction [deoxynivalenol results in decreased expression of VIL1 protein] (PMID 34506767)

Effects on cell and tissue processes:
- lauric acid inhibits the reaction [deoxynivalenol results in decreased adult feeding behavior] (PMID 34506767)
- lauric acid inhibits the reaction [deoxynivalenol results in increased apoptotic process], in Jejunum (PMID 34506767)
- lauric acid inhibits the reaction [deoxynivalenol results in decreased establishment of endothelial intestinal barrier], in Jejunum (PMID 34506767)
- lauric acid results in increased establishment of endothelial intestinal barrier, in Jejunum (PMID 34506767)
- [linalool results in increased fatty acid homeostasis] which results in decreased abundance of lauric acid, in Plasma (PMID 24752549)
- [3,4,5,3',4'-pentachlorobiphenyl affects fatty acid metabolic process] which results in decreased abundance of lauric acid, in Liver (PMID 39197524)
- [Palm Oil affects fatty acid metabolic process] which results in decreased abundance of lauric acid, in Liver (PMID 39197524)
- [Palm Oil analog affects fatty acid metabolic process] which results in decreased abundance of lauric acid, in Liver (PMID 39197524)
- [[Palm Oil analog co-treated with 3,4,5,3',4'-pentachlorobiphenyl] affects fatty acid metabolic process] which results in decreased abundance of lauric acid, in Liver (PMID 39197524)
- [[Palm Oil co-treated with 3,4,5,3',4'-pentachlorobiphenyl] affects fatty acid metabolic process] which results in decreased abundance of lauric acid, in Liver (PMID 39197524)
- lauric acid inhibits the reaction [[deoxynivalenol results in decreased stem cell differentiation] which affects intestinal stem cell homeostasis], in Jejunum (PMID 34506767)
